A drug

## Properties
Formula: C19H35NO2. HCl
Exact mass: 345.2435
Mol weight: 345.95

## Efficacy
Antispasmodic, Muscarinic acetylcholine receptor antagonist

## Diseases
Functional bowel/irritable bowel syndrome

## Targets
CHRM1
CHRM3
CHRM2

## Pathways of the targets
Calcium signaling pathway (hsa04020)
cAMP signaling pathway (hsa04024)
Neuroactive ligand-receptor interaction (hsa04080)
Cholinergic synapse (hsa04725)
Salivary secretion (hsa04970)
Gastric acid secretion (hsa04971)
Pancreatic secretion (hsa04972)

## Class
Neuropsychiatric agent
DG01491  Muscarinic cholinergic receptor antagonist

Name of this drug: Dicyclomine hydrochloride (JAN/USP)
KEGG drug D00717
Also called: Dicycloverine hydrochloride; Bentyl (TN); Urispas (TN)

## Products
DICYCLOMINE (Hikma Pharmaceuticals USA), DICYCLOMINE (NCS HealthCare of KY), DICYCLOMINE (NuCare Pharmaceuticals), DICYCLOMINE (RedPharm Drug), DICYCLOMINE HCL (Nexus Pharmaceuticals LLC), DICYCLOMINE HYDROCHLORIDE (A-S Medication Solutions), DICYCLOMINE HYDROCHLORIDE (A-S Medication Solutions), DICYCLOMINE HYDROCHLORIDE (A-S Medication Solutions), DICYCLOMINE HYDROCHLORIDE (A-S Medication Solutions), DICYCLOMINE HYDROCHLORIDE (A-S Medication Solutions), DICYCLOMINE HYDROCHLORIDE (ATLANTIC BIOLOGICALS CORP.), DICYCLOMINE HYDROCHLORIDE (ATLANTIC BIOLOGICALS CORP.), DICYCLOMINE HYDROCHLORIDE (Actavis Pharma), DICYCLOMINE HYDROCHLORIDE (Advagen Pharma Ltd.,), DICYCLOMINE HYDROCHLORIDE (American Health Packaging), DICYCLOMINE HYDROCHLORIDE (American Regent), DICYCLOMINE HYDROCHLORIDE (Aphena Pharma Solutions - Tennessee), DICYCLOMINE HYDROCHLORIDE (Aphena Pharma Solutions - Tennessee), DICYCLOMINE HYDROCHLORIDE (Aurobindo Pharma Limited), DICYCLOMINE HYDROCHLORIDE (Aurobindo Pharma Limited), DICYCLOMINE HYDROCHLORIDE (AvPAK), DICYCLOMINE HYDROCHLORIDE (Bionpharma), DICYCLOMINE HYDROCHLORIDE (Bryant Ranch Prepack), DICYCLOMINE HYDROCHLORIDE (Bryant Ranch Prepack), DICYCLOMINE HYDROCHLORIDE (Bryant Ranch Prepack), DICYCLOMINE HYDROCHLORIDE (Bryant Ranch Prepack), DICYCLOMINE HYDROCHLORIDE (Bryant Ranch Prepack), DICYCLOMINE HYDROCHLORIDE (Bryant Ranch Prepack), DICYCLOMINE HYDROCHLORIDE (Bryant Ranch Prepack), DICYCLOMINE HYDROCHLORIDE (Bryant Ranch Prepack), DICYCLOMINE HYDROCHLORIDE (Bryant Ranch Prepack), DICYCLOMINE HYDROCHLORIDE (Camber Pharmaceuticals), DICYCLOMINE HYDROCHLORIDE (Camber Pharmaceuticals), DICYCLOMINE HYDROCHLORIDE (Cardinal Health 107), DICYCLOMINE HYDROCHLORIDE (Cardinal Health 107), DICYCLOMINE HYDROCHLORIDE (Chartwell RX), DICYCLOMINE HYDROCHLORIDE (Coupler LLC), DICYCLOMINE HYDROCHLORIDE (Denton Pharma), DICYCLOMINE HYDROCHLORIDE (Endo USA), DICYCLOMINE HYDROCHLORIDE (Fosun Pharma USA), DICYCLOMINE HYDROCHLORIDE (Fresenius Kabi USA), DICYCLOMINE HYDROCHLORIDE (Golden State Medical Supply), DICYCLOMINE HYDROCHLORIDE (Golden State Medical Supply), DICYCLOMINE HYDROCHLORIDE (HF Acquisition Co LLC), DICYCLOMINE HYDROCHLORIDE (Hikma Pharmaceuticals USA), DICYCLOMINE HYDROCHLORIDE (Hikma Pharmaceuticals USA), DICYCLOMINE HYDROCHLORIDE (Hikma Pharmaceuticals USA), DICYCLOMINE HYDROCHLORIDE (Lannett Company), DICYCLOMINE HYDROCHLORIDE (Major Pharmaceuticals), DICYCLOMINE HYDROCHLORIDE (NCS HealthCare of KY), DICYCLOMINE HYDROCHLORIDE (Northwind Pharmaceuticals), DICYCLOMINE HYDROCHLORIDE (Northwind Pharmaceuticals), DICYCLOMINE HYDROCHLORIDE (Northwind Pharmaceuticals), DICYCLOMINE HYDROCHLORIDE (Northwind Pharmaceuticals), DICYCLOMINE HYDROCHLORIDE (Novitium Pharma LLC), DICYCLOMINE HYDROCHLORIDE (NuCare Pharmaceuticals), DICYCLOMINE HYDROCHLORIDE (NuCare Pharmaceuticals), DICYCLOMINE HYDROCHLORIDE (NuCare Pharmaceuticals), DICYCLOMINE HYDROCHLORIDE (NuCare Pharmaceuticals), DICYCLOMINE HYDROCHLORIDE (NuCare Pharmaceuticals), DICYCLOMINE HYDROCHLORIDE (NuCare Pharmaceuticals), DICYCLOMINE HYDROCHLORIDE (NuCare Pharmaceuticals), DICYCLOMINE HYDROCHLORIDE (NuCare Pharmaceuticals), DICYCLOMINE HYDROCHLORIDE (NuCare Pharmaceuticals), DICYCLOMINE HYDROCHLORIDE (NuCare Pharmaceuticals), DICYCLOMINE HYDROCHLORIDE (PD-Rx Pharmaceuticals), DICYCLOMINE HYDROCHLORIDE (PD-Rx Pharmaceuticals), DICYCLOMINE HYDROCHLORIDE (PD-Rx Pharmaceuticals), DICYCLOMINE HYDROCHLORIDE (PD-Rx Pharmaceuticals), DICYCLOMINE HYDROCHLORIDE (PD-Rx Pharmaceuticals), DICYCLOMINE HYDROCHLORIDE (Preferred Pharmaceuticals Inc..), DICYCLOMINE HYDROCHLORIDE (Preferred Pharmaceuticals), DICYCLOMINE HYDROCHLORIDE (Preferred Pharmaceuticals), DICYCLOMINE HYDROCHLORIDE (Preferred Pharmaceuticals), DICYCLOMINE HYDROCHLORIDE (Preferred Pharmaceuticals), DICYCLOMINE HYDROCHLORIDE (Preferred Pharmaceuticals), DICYCLOMINE HYDROCHLORIDE (Preferred Pharmaceuticals), DICYCLOMINE HYDROCHLORIDE (Preferred Pharmaceuticals), DICYCLOMINE HYDROCHLORIDE (Proficient Rx LP), DICYCLOMINE HYDROCHLORIDE (Proficient Rx LP), DICYCLOMINE HYDROCHLORIDE (Proficient Rx LP), DICYCLOMINE HYDROCHLORIDE (QPharma), DICYCLOMINE HYDROCHLORIDE (Quality Care Products LLC), DICYCLOMINE HYDROCHLORIDE (Quality Care Products), DICYCLOMINE HYDROCHLORIDE (REMEDYREPACK), DICYCLOMINE HYDROCHLORIDE (REMEDYREPACK), DICYCLOMINE HYDROCHLORIDE (REMEDYREPACK), DICYCLOMINE HYDROCHLORIDE (REMEDYREPACK), DICYCLOMINE HYDROCHLORIDE (REMEDYREPACK), DICYCLOMINE HYDROCHLORIDE (RedPharm Drug), DICYCLOMINE HYDROCHLORIDE (RedPharm Drug), DICYCLOMINE HYDROCHLORIDE (RedPharm Drug), DICYCLOMINE HYDROCHLORIDE (RedPharm Drug), DICYCLOMINE HYDROCHLORIDE (Redpharm Drug), DICYCLOMINE HYDROCHLORIDE (Redpharm Drug), DICYCLOMINE HYDROCHLORIDE (Redpharm Drug), DICYCLOMINE HYDROCHLORIDE (Redpharm drug), DICYCLOMINE HYDROCHLORIDE (Rising Pharma Holdings), DICYCLOMINE HYDROCHLORIDE (ST. MARY'S MEDICAL PARK PHARMACY), DICYCLOMINE HYDROCHLORIDE (ST. MARY'S MEDICAL PARK PHARMACY), DICYCLOMINE HYDROCHLORIDE (Slate Run Pharmaceuticals), DICYCLOMINE HYDROCHLORIDE (Solaris Pharma Corporation), DICYCLOMINE HYDROCHLORIDE (Solaris Pharma Corporation), DICYCLOMINE HYDROCHLORIDE (Solco Healthcare US), DICYCLOMINE HYDROCHLORIDE (Somerset Therapeutics), DICYCLOMINE HYDROCHLORIDE (St Mary's Medical Park Pharmacy), DICYCLOMINE HYDROCHLORIDE (TWi Pharmaceuticals), DICYCLOMINE HYDROCHLORIDE (Upsher-Smith Laboratories), DICYCLOMINE HYDROCHLORIDE (Upsher-Smith Laboratories), DICYCLOMINE HYDROCHLORIDE (Upsher-Smith Laboratories)

## Classification
Anatomical Therapeutic Chemical (ATC) classification > A ALIMENTARY TRACT AND METABOLISM > A03 DRUGS FOR FUNCTIONAL GASTROINTESTINAL DISORDERS > A03A DRUGS FOR FUNCTIONAL GASTROINTESTINAL DISORDERS > A03AA Synthetic anticholinergics, esters with tertiary amino group > A03AA07 Dicycloverine
USP drug classification > Gastrointestinal Agents > Antispasmodics, Gastrointestinal > Dicyclomine
Classification of Japanese OTC drugs > Agents for digestive organs > 15 Stomach pain and cramp relievers
Risk category of Japanese OTC drugs > Second-class OTC drugs > Inorganic and organic chemicals > Dicycloverine
Drug groups > Neuropsychiatric agent > DG01491  Muscarinic cholinergic receptor antagonist > DG00032  Dicycloverine
Target-based classification of drugs > G Protein-coupled receptors > Rhodopsin family > Acetylcholine (muscarinic) > CHRM1
Target-based classification of drugs > G Protein-coupled receptors > Rhodopsin family > Acetylcholine (muscarinic) > CHRM2
Target-based classification of drugs > G Protein-coupled receptors > Rhodopsin family > Acetylcholine (muscarinic) > CHRM3

## Comment
ATC code: A03AA07
Chemical structure group: DG00032
Product (DG00032): D00717<US>
Product (mixture): D04364<JP>

## Cross-references
CAS: 67-92-5
PubChem: 7847782
ChEBI: 4515
LigandBox: D00717
NIKKAJI: J277.875K
